Lipid IV(A) biosynthesis in Coxiella burnetii (strain CbuK_Q154) (Coxiella burnetii (strain Q154))

Class: Glycolipid biosynthesis

Sub-pathway: lipid IV(A) from (3R)-3-hydroxytetradecanoyl-[acyl-carrier-protein] and UDP-N-acetyl-alpha-D-glucosamine
Step 2 of 6: UDP-3-O-acyl-N-acetylglucosamine deacetylase, gene lpxC (CbuK_1912), UniProt B6J5J6, EC 3.5.1.108
  a UDP-3-O-[(3R)-3-hydroxyacyl]-N-acetyl-alpha-D-glucosamine + H2O = a UDP-3-O-[(3R)-3-hydroxyacyl]-alpha-D-glucosamine + acetate [RHEA:67816]
  Cofactors: Zn(2+)
  Function: Catalyzes the hydrolysis of UDP-3-O-myristoyl-N-acetylglucosamine to form UDP-3-O-myristoylglucosamine and acetate, the committed step in lipid A biosynthesis.
  Evidence for the pathway: by sequence model
Step 6 of 6: Tetraacyldisaccharide 4'-kinase, gene lpxK (CbuK_0725), UniProt B6J6T1, EC 2.7.1.130
  a lipid A disaccharide + ATP = a lipid IVA + ADP + H(+) [RHEA:67840]
  Evidence for the pathway: by sequence model
